3-(4-hydroxyphenyl)pyruvate biosynthesis

Organisms with evidence: Anchusa officinalis, Arabidopsis thaliana col, Bacillus subtilis, Homo sapiens, Pseudomonas aeruginosa
Source: MetaCyc

Steps:
1. L-tyrosine + 2-oxoglutarate <=> 3-(4-hydroxyphenyl)pyruvate + L-glutamate (EC 2.6.1.1, 2.6.1.57, 2.6.1.5, 2.6.1.27; TYROSINE-AMINOTRANSFERASE-RXN)
   enzyme: tyrosine aminotransferase [Prunella vulgaris], encoded by tat (A0A0U1ZFM1); cofactors: pyridoxal 5'-phosphate; located in cytosol
   enzyme: L-tyrosine transaminase, gene not recorded; activated by pyridoxal 5'-phosphate
   enzyme: L-tyrosine:2-oxoglutarate aminotransferase [Saccharomyces cerevisiae], encoded by ARO8 (YGL202W); cofactors: pyridoxal 5'-phosphate
   enzyme: L-tyrosine:2-oxoglutarate aminotransferase [Tapinella panuoides], encoded by atrD (B7STY2)
   enzyme: tyrosine aminotransferase [Pseudomonas aeruginosa], encoded by phhC (PA0870)
   enzyme: L-tyrosine:2-oxoglutarate aminotransferase [Saccharomyces cerevisiae], encoded by ARO9 (YHR137W)
   enzyme: L-tyrosine:2-oxoglutarate aminotransferase [Arabidopsis thaliana], encoded by TAA1 (At1g70560); located in cytoplasm
   enzyme: tyrosine aminotransferase, gene not recorded (protein subunit TAT 2); inhibited by α-aminooxy-β-phenylpropionate, (R)-3-(3,4-dihydroxyphenyl)lactate, carboxymethoxylamine
   enzyme: tyrosine aminotransferase [Homo sapiens], encoded by TAT (P17735); cofactors: pyridoxal 5'-phosphate
   enzyme: tyrosine aminotransferase [Rattus norvegicus], encoded by Tat (P04694); cofactors: pyridoxal 5'-phosphate
   enzyme: tyrosine aminotransferase [Escherichia coli], encoded by aspC (b0928); located in cytosol
   enzyme: tyrosine aminotransferase [Escherichia coli], encoded by tyrB (b4054); cofactors: pyridoxal 5'-phosphate; inhibited by 3-methyl-2-oxobutanoate, L-leucine, L-tyrosine; located in cytosol
   enzyme: tyrosine aminotransferase, gene not recorded (protein subunits of TAT1); inhibited by (R)-3-(3,4-dihydroxyphenyl)lactate, α-aminooxy-β-phenylpropionate, carboxymethoxylamine
   enzyme: tyrosine aminotransferase [Bacillus subtilis], encoded by aroJ

Genes (11): tat, ARO8, atrD, phhC, ARO9, TAA1, TAT, Tat, aspC, tyrB, aroJ

Identifier: PWY-5886
Synonyms: 3-(4-hydroxyphenyl)pyruvate biosynthesis,4-hydroxyphenylpyruvic acid biosynthesis,4-hydroxyphenylpyruvate biosynthesis
Pathway class: Aromatic Compound Biosynthesis
Part of: superpathway of plastoquinol biosynthesis
Expected taxonomic range: Archaea; Eukaryota; Bacteria
References: PMID 12897790, 17110122, 8827691

Summary:
The conversion of L-tyrosine to 4-hydroxyphenylpyruvate by an aminotransferase is a common reaction, found in most organisms. In some organisms it is part of degradative pathways (as in tyrosine degradation I) while in others it is part of biosynthetic pathways (as in plastoquinol-9 biosynthesis I).

4-hydroxyphenylpyruvate is an central precursor, which is used for the synthesis of primary metabolites such as plastoquinone-9 and vitamin E, both important quinones found in all oxygenic photosynthetic organisms, as well as secondary metabolites, such as rosmarinate.
